Host Sex Steroids Interact With Virus Infection: New Insights Into Sex Disparity in Infectious Diseases
Host Sex Steroids Interact With Virus Infection: New Insights Into Sex Disparity in Infectious Diseases. Jinfeng Wu, et al. Front Microbiol. 2021;12:747347. PMC8600311, F2

Sex hormone signaling axis modulates viral infection at the viral entry, transcription and replication stages. (A) AR mediated recruitment of Src, which led to the activation of the kinase p90 RSK1, which led to Ser897 phosphorylation of EphA2. AR coordinated activation of the Src/RSK1/EphA2 Ser897 signal to accelerate endocytosis of KSHV. (B) Androgen pathway increased the transcription of HBV mRNAs through direct binding to ARE1 (913–927 bp) and ARE2 (949–963 bp) in HBV enhancer I. The HBx gene can also enhance AR activity by activating c-Src signaling pathways and inactivating GSK-3β signaling pathways; ER-α binds to HNF-4α, causing molecular chelation, which inhibited the DNA binding ability of HNF-4α to HBV enhancer I, resulting in a decrease in enhancer I activity and HBV gene transcription. (C) ZIKV infection attracted S100A4 + macrophages to aggregate and differentiate into interferon-γ-expressing cells in the testis and secrete interferon-γ, increasing the permeability of the blood–testicular barrier (BTB), thereby facilitating the entry of ZIKV into the spermatogenic tubules; S100a4-Cre (GFP +) cells are expressed in the testis and rarely expressed in the interstitial tissue of the ovary. The interruption of the PTCH1 signaling pathway decreases the expression of Cga, which causes a decrease in the levels of follicular stimulating hormone (FSH), luteinizing hormone (LH), and thyroid stimulating hormone (TSH). Finally, the function of the ovaries and testes is damaged.

Text mining of the figure suggests these Homo sapiens genes: AR, EPHA2, RHO, HNF4A, MICE, S100A4
